Cadmium Chloride (part 7 of 32)
Homo sapiens, Comparative Toxicogenomics Database, MeSH D019256

- 2-bromopalmitate inhibits the reaction [[Cadmium Chloride results in increased abundance of Cadmium] which results in increased palmitoylation of CD151 protein] (PMID 38195004)
- [Cadmium Chloride results in increased abundance of Cadmium] which results in increased palmitoylation of CD151 protein (PMID 38195004)
- [Cadmium Chloride results in increased abundance of Cadmium] which results in increased expression of CD164 mRNA (PMID 35301059)
- [Cadmium Chloride results in increased abundance of Cadmium] which results in decreased expression of CD180 mRNA (PMID 35301059)
- [Cadmium Chloride results in increased abundance of Cadmium] which results in decreased expression of CD248 mRNA (PMID 35301059)
- 2-bromopalmitate inhibits the reaction [[Cadmium Chloride results in increased abundance of Cadmium] which results in increased palmitoylation of CD276 protein] (PMID 38195004)
- [Cadmium Chloride results in increased abundance of Cadmium] which results in increased palmitoylation of CD276 protein (PMID 38195004)
- [Cadmium Chloride results in increased abundance of Cadmium] which results in increased expression of CD2BP2 mRNA (PMID 35301059)
- [Cadmium Chloride results in increased abundance of Cadmium] which results in decreased expression of CD300E mRNA (PMID 35301059)
- Cadmium Chloride results in decreased expression of and results in increased methylation of CD44 mRNA (PMID 33830842)
- [Cadmium Chloride results in increased abundance of Cadmium] which results in increased ubiquitination of CD44 protein (PMID 33040242)
- [Cadmium Chloride results in increased abundance of Cadmium] which results in decreased expression of CD52 mRNA (PMID 35301059)
- [Cadmium Chloride results in increased abundance of Cadmium] which results in decreased expression of CD53 mRNA (PMID 35301059)
- [Cadmium Chloride results in increased abundance of Cadmium] which results in increased expression of CD59 mRNA (PMID 35301059)
- [Cadmium Chloride results in increased abundance of Cadmium] which results in decreased expression of CD5L mRNA (PMID 35301059)
- 2-bromopalmitate inhibits the reaction [[Cadmium Chloride results in increased abundance of Cadmium] which results in increased palmitoylation of CD68 protein] (PMID 38195004)
- [Cadmium Chloride results in increased abundance of Cadmium] which results in increased palmitoylation of CD68 protein (PMID 38195004)
- [Cadmium Chloride results in increased abundance of Cadmium] which results in decreased expression of CD74 mRNA (PMID 36602393)
- 2-bromopalmitate inhibits the reaction [[Cadmium Chloride results in increased abundance of Cadmium] which results in increased palmitoylation of CD81 protein] (PMID 38195004)
- [Cadmium Chloride results in increased abundance of Cadmium] which results in increased expression of CD81 mRNA (PMID 35301059)
- [Cadmium Chloride results in increased abundance of Cadmium] which results in increased palmitoylation of CD81 protein (PMID 38195004)
- 2-bromopalmitate inhibits the reaction [[Cadmium Chloride results in increased abundance of Cadmium] which results in increased palmitoylation of CD9 protein] (PMID 38195004)
- [Cadmium Chloride results in increased abundance of Cadmium] which results in increased palmitoylation of CD9 protein (PMID 38195004)
- 4-(4-fluorophenyl)-2-(4-hydroxyphenyl)-5-(4-pyridyl)imidazole inhibits the reaction [Cadmium Chloride promotes the reaction [CDC20 protein binds to CDC27 protein binds to MAD2L1 protein]] (PMID 20054826)
- 4-(4-fluorophenyl)-2-(4-hydroxyphenyl)-5-(4-pyridyl)imidazole inhibits the reaction [Cadmium Chloride results in decreased expression of CDC20 protein] (PMID 20054826)
- acetylleucyl-leucyl-norleucinal inhibits the reaction [Cadmium Chloride results in increased degradation of CDC20 protein] (PMID 20054826)
- acetylleucyl-leucyl-norleucinal promotes the reaction [Cadmium Chloride results in increased ubiquitination of CDC20 protein] (PMID 20054826)
- benzyloxycarbonylleucyl-leucyl-leucine aldehyde inhibits the reaction [Cadmium Chloride results in increased degradation of CDC20 protein] (PMID 20054826)
- Cadmium Chloride promotes the reaction [CDC20 protein binds to CDC27 protein binds to MAD2L1 protein] (PMID 20054826)
- Cadmium Chloride results in increased ubiquitination of and results in increased degradation of CDC20 protein (PMID 20054826)
- CDC27 mutant form inhibits the reaction [Cadmium Chloride results in increased ubiquitination of and results in increased degradation of CDC20 protein] (PMID 20054826)
- MAPK14 gene mutant form inhibits the reaction [Cadmium Chloride results in increased ubiquitination of and results in increased degradation of CDC20 protein] (PMID 20054826)
- MAPK14 mutant form inhibits the reaction [Cadmium Chloride results in increased ubiquitination of and results in increased degradation of CDC20 protein] (PMID 20054826)
- [Cadmium Chloride results in increased abundance of Cadmium] which results in decreased expression of CDC20B mRNA (PMID 35301059)
- [Cadmium Chloride results in increased abundance of Cadmium] which results in increased expression of CDC23 mRNA (PMID 35301059)
- [Cadmium Chloride results in increased abundance of Cadmium] which results in increased expression of CDC37 mRNA (PMID 35301059)
- [Cadmium Chloride results in increased abundance of Cadmium] which results in decreased expression of CDC42EP1 mRNA (PMID 35301059)
- 2-bromopalmitate inhibits the reaction [[Cadmium Chloride results in increased abundance of Cadmium] which results in increased palmitoylation of CDC42SE2 protein] (PMID 38195004)
- [Cadmium Chloride results in increased abundance of Cadmium] which results in increased palmitoylation of CDC42SE2 protein (PMID 38195004)
- 1,2-bis(2-aminophenoxy)ethane N,N,N',N'-tetraacetic acid acetoxymethyl ester inhibits the reaction [Cadmium Chloride results in increased cleavage of CDH1 protein] (PMID 18791180)
- 2-(4-morpholinyl)-8-phenyl-4H-1-benzopyran-4-one inhibits the reaction [Cadmium Chloride results in decreased expression of CDH1 protein] (PMID 25118938)
- Acetylcysteine inhibits the reaction [[Cadmium Chloride results in increased abundance of Cadmium] which results in decreased expression of CDH1 protein] (PMID 34687772)
- Acetylcysteine inhibits the reaction [Cadmium Chloride results in increased cleavage of CDH1 protein] (PMID 18791180)
- [Cadmium Chloride results in increased abundance of Cadmium] which results in decreased expression of CDH1 protein (PMID 34687772, 36671501)
- Calcimycin promotes the reaction [Cadmium Chloride results in increased cleavage of CDH1 protein] (PMID 18791180)
- EIF3I protein affects the reaction [Cadmium Chloride results in decreased expression of CDH1 mRNA] (PMID 30090387)
- HIF1A protein affects the reaction [Cadmium Chloride results in decreased expression of CDH1 protein] (PMID 28302721)
- Hydrogen Peroxide promotes the reaction [Cadmium Chloride results in increased cleavage of CDH1 protein] (PMID 18791180)
- NFE2L2 protein affects the reaction [Cadmium Chloride results in decreased expression of CDH1 protein] (PMID 28302721)
- N-(N-(3,5-difluorophenacetyl)alanyl)phenylglycine tert-butyl ester inhibits the reaction [Cadmium Chloride results in increased secretion of CDH1 protein] (PMID 18791180)
- NOTCH1 mutant form inhibits the reaction [Cadmium Chloride results in decreased expression of CDH1 protein] (PMID 25118938)
- NOTCH1 protein affects the reaction [Cadmium Chloride results in decreased expression of CDH1 protein] (PMID 28302721)
- PSEN1 promotes the reaction [Cadmium Chloride results in increased cleavage of CDH1 protein] (PMID 18791180)
- SNAI1 mutant form inhibits the reaction [Cadmium Chloride results in decreased expression of CDH1 protein] (PMID 25118938)
- tetrakis(N-methyl-4-pyridiniumyl)porphine manganese(III) complex inhibits the reaction [Cadmium Chloride results in increased cleavage of CDH1 protein] (PMID 18791180)
- [Cadmium Chloride results in increased abundance of Cadmium] which results in increased expression of CDH2 protein (PMID 33040242, 36671501)
- [Cadmium Chloride results in increased abundance of Cadmium] which results in decreased expression of CDH9 mRNA (PMID 35301059)
- [Cadmium Chloride results in increased abundance of Cadmium] which results in decreased expression of CDHR1 mRNA (PMID 35301059)
- [Cadmium Chloride results in increased abundance of Cadmium] which results in decreased expression of CDIN1 mRNA (PMID 35301059)
- [2-(2-chloro-4-iodophenylamino)-N-cyclopropylmethoxy-3,4-difluoro-5-bromobenzamide co-treated with Wortmannin] inhibits the reaction [Cadmium Chloride results in increased expression of CDK1 protein] (PMID 26385184)
- [Cadmium Chloride results in increased abundance of Cadmium] which results in increased expression of CDK1 mRNA (PMID 35301059)
- RTKI cpd inhibits the reaction [Cadmium Chloride results in increased expression of CDK1 protein] (PMID 26385184)
- 2-bromopalmitate inhibits the reaction [[Cadmium Chloride results in increased abundance of Cadmium] which results in increased palmitoylation of CDK12 protein] (PMID 38195004)
- [Cadmium Chloride results in increased abundance of Cadmium] which results in increased palmitoylation of CDK12 protein (PMID 38195004)
- [Cadmium Chloride results in increased abundance of Cadmium] which results in decreased expression of CDK13 mRNA (PMID 35301059)
- [Cadmium Chloride results in increased abundance of Cadmium] which results in decreased expression of CDK15 mRNA (PMID 35301059)
- [Cadmium Chloride results in increased abundance of Cadmium] which results in decreased expression of CDK16 mRNA (PMID 35301059)
- [2-(2-chloro-4-iodophenylamino)-N-cyclopropylmethoxy-3,4-difluoro-5-bromobenzamide co-treated with Wortmannin] inhibits the reaction [Cadmium Chloride results in increased expression of CDK2 protein] (PMID 26385184)
- RTKI cpd inhibits the reaction [Cadmium Chloride results in increased expression of CDK2 protein] (PMID 26385184)
- [Cadmium Chloride results in increased abundance of Cadmium] which results in decreased expression of CDK2AP2 mRNA (PMID 35301059)
- [Cadmium Chloride results in increased abundance of Cadmium] which results in increased expression of CDK5RAP3 mRNA (PMID 35301059)
- [Cadmium Chloride results in increased abundance of Cadmium] which results in increased expression of CDKAL1 mRNA (PMID 35301059)
- [Cadmium Chloride results in increased abundance of Cadmium] which results in decreased expression of CDKN1A protein (PMID 28176351)
- [Cadmium Chloride results in increased abundance of Cadmium] which results in increased expression of CDKN1A mRNA (PMID 36602393)
- GJA1 protein affects the reaction [[Cadmium Chloride results in increased abundance of Cadmium] which results in decreased expression of CDKN1A protein] (PMID 28176351)
- MEG3 mRNA inhibits the reaction [Cadmium Chloride results in decreased expression of CDKN1A protein] (PMID 34520792)
- [sodium arsenite co-treated with Cadmium Chloride co-treated with chromic oxide co-treated with chromous chloride co-treated with lead acetate] results in decreased expression of CDKN1A mRNA (PMID 12634122)
- [Cadmium Chloride results in increased abundance of Cadmium] which results in decreased expression of CDKN1B protein (PMID 28176351)
- GJA1 promotes the reaction [Cadmium Chloride results in decreased phosphorylation of CDKN1B protein] (PMID 28651161)
- GJA1 protein affects the reaction [[Cadmium Chloride results in increased abundance of Cadmium] which results in decreased expression of CDKN1B protein] (PMID 28176351)
- CDKN2A results in decreased susceptibility to Cadmium Chloride (PMID 25448810)
- Decitabine inhibits the reaction [Cadmium Chloride results in decreased expression of CDKN2A mRNA alternative form] (PMID 25448810)
- Decitabine inhibits the reaction [Cadmium Chloride results in decreased expression of CDKN2A protein] (PMID 17938735)
- Decitabine inhibits the reaction [Cadmium Chloride results in increased methylation of CDKN2A promoter] (PMID 17938735)
- [sodium arsenite co-treated with Cadmium Chloride co-treated with chromic oxide co-treated with chromous chloride co-treated with lead acetate] results in increased expression of CDKN2A mRNA (PMID 12634122)
- [Cadmium Chloride results in increased abundance of Cadmium] which results in increased expression of CDKN2AIP mRNA (PMID 35301059)
- [Cadmium Chloride results in increased abundance of Cadmium] which results in decreased expression of CEACAM6 mRNA (PMID 35301059)
- [Cadmium Chloride results in increased abundance of Cadmium] which results in increased expression of CEBPA mRNA (PMID 35301059)
- [Cadmium Chloride results in increased abundance of Cadmium] which results in decreased expression of CEBPZOS mRNA (PMID 35301059)
- [Cadmium Chloride results in increased abundance of Cadmium] which results in increased expression of CEMIP2 mRNA (PMID 35301059)
- [Cadmium Chloride results in increased abundance of Cadmium] which results in decreased expression of CENATAC mRNA (PMID 35301059)
- [Cadmium Chloride results in increased abundance of Cadmium] which results in increased expression of CENPO mRNA (PMID 35301059)
- [Cadmium Chloride results in increased abundance of Cadmium] which results in increased expression of CEP78 mRNA (PMID 35301059)
- [Cadmium Chloride results in increased abundance of Cadmium] which results in increased expression of CEP85L mRNA (PMID 35301059)
- [Cadmium Chloride results in increased abundance of Cadmium] which results in decreased expression of CEP95 mRNA (PMID 35301059)
- [Cadmium Chloride results in increased abundance of Cadmium] which results in increased expression of CFAP251 mRNA (PMID 35301059)
- [Cadmium Chloride results in increased abundance of Cadmium] which results in increased expression of CFAP418-AS1 mRNA (PMID 36602393)
- [Cadmium Chloride results in increased abundance of Cadmium] which results in decreased expression of CFHR1 mRNA (PMID 35301059)
- [Cadmium Chloride results in increased abundance of Cadmium] which results in decreased expression of CFI mRNA (PMID 35301059)
- [Cadmium Chloride results in increased abundance of Cadmium] which results in increased expression of CFL1 protein (PMID 33040242)
- [Cadmium Chloride results in increased abundance of Cadmium] inhibits the reaction [Colforsin results in increased expression of CGB3 mRNA] (PMID 35908931)
- [Cadmium Chloride results in increased abundance of Cadmium] which results in decreased expression of CGB3 mRNA (PMID 35908931)
- [Cadmium Chloride results in increased abundance of Cadmium] which results in decreased expression of CHAD mRNA (PMID 35301059)
- [Cadmium Chloride results in increased abundance of Cadmium] which results in decreased expression of CHAMP1 mRNA (PMID 35301059)
- [Cadmium Chloride results in increased abundance of Cadmium] which results in increased expression of CHCHD1 mRNA (PMID 35301059)
- [Cadmium Chloride results in increased abundance of Cadmium] which results in decreased expression of CHCT1 mRNA (PMID 35301059)
- [Cadmium Chloride results in increased abundance of Cadmium] which results in increased expression of CHFR mRNA (PMID 35301059)
- [Cadmium Chloride results in increased abundance of Cadmium] which results in increased expression of CHIC1 mRNA (PMID 35301059)
- [Cadmium Chloride results in increased abundance of Cadmium] which results in increased expression of CHKA mRNA (PMID 35301059)
- [Cadmium Chloride results in increased abundance of Cadmium] which results in increased expression of CHMP1A mRNA (PMID 35301059)
- [Cadmium Chloride results in increased abundance of Cadmium] which results in increased expression of CHMP7 mRNA (PMID 35301059)
- [Cadmium Chloride results in increased abundance of Cadmium] which results in decreased expression of CHN2 mRNA (PMID 35301059)
- [Cadmium Chloride results in increased abundance of Cadmium] which results in decreased expression of CHODL mRNA (PMID 35301059)
- [Cadmium Chloride results in increased abundance of Cadmium] which results in decreased expression of CHRAC1 mRNA (PMID 35301059)
- [Cadmium Chloride results in increased abundance of Cadmium] which results in decreased expression of CHRM4 mRNA (PMID 35301059)
- [Cadmium Chloride results in increased abundance of Cadmium] which results in decreased expression of CHST4 mRNA (PMID 35301059)
- Cadmium Chloride results in increased expression of and results in increased methylation of CHTOP mRNA (PMID 33830842)
- [Cadmium Chloride results in increased abundance of Cadmium] which results in increased expression of CIAPIN1 mRNA (PMID 35301059)
- [Cadmium Chloride results in increased abundance of Cadmium] which results in decreased expression of CILK1 mRNA (PMID 35301059)
- [Cadmium Chloride results in increased abundance of Cadmium] which results in increased expression of CIRBP mRNA (PMID 35301059)
- [Cadmium Chloride results in increased abundance of Cadmium] which results in decreased expression of CIRSR mRNA (PMID 35301059)
- [Cadmium Chloride results in increased abundance of Cadmium] which results in decreased expression of CITED2 mRNA (PMID 35301059)
- [Cadmium Chloride results in increased abundance of Cadmium] which results in decreased expression of CIZ1 mRNA (PMID 35301059)
- Cadmium Chloride results in increased expression of and results in decreased methylation of CKAP2 mRNA (PMID 33830842)
- [sodium arsenite co-treated with Cadmium Chloride co-treated with chromic oxide co-treated with chromous chloride co-treated with lead acetate] results in decreased expression of CKB mRNA (PMID 12634122)
- [sodium arsenite co-treated with Cadmium Chloride co-treated with chromic oxide co-treated with chromous chloride co-treated with lead acetate] results in decreased expression of CKM mRNA (PMID 12634122)
- [Cadmium Chloride results in increased abundance of Cadmium] which results in increased expression of CKMT2 mRNA (PMID 35301059)
- CLCN2 protein results in increased susceptibility to Cadmium Chloride (PMID 12843258)
- 2-bromopalmitate inhibits the reaction [[Cadmium Chloride results in increased abundance of Cadmium] which results in increased palmitoylation of CLCN6 protein] (PMID 38195004)
- [Cadmium Chloride results in increased abundance of Cadmium] which results in increased palmitoylation of CLCN6 protein (PMID 38195004)
- 2-bromopalmitate inhibits the reaction [[Cadmium Chloride results in increased abundance of Cadmium] which results in increased palmitoylation of CLCN7 protein] (PMID 38195004)
- [Cadmium Chloride results in increased abundance of Cadmium] which results in increased palmitoylation of CLCN7 protein (PMID 38195004)
- [Cadmium Chloride results in increased abundance of Cadmium] which results in decreased expression of CLEC4E mRNA (PMID 35301059)
- [Cadmium Chloride results in increased abundance of Cadmium] which results in increased expression of CLIC1 protein (PMID 33040242)
- [Cadmium Chloride results in increased abundance of Cadmium] which results in decreased expression of CLIC6 mRNA (PMID 35301059)
- [Cadmium Chloride results in increased abundance of Cadmium] which results in decreased expression of CLIP3 mRNA (PMID 35301059)
- [Cadmium Chloride results in increased abundance of Cadmium] which results in increased expression of CLIP4 mRNA (PMID 35301059)
- [Cadmium Chloride results in increased abundance of Cadmium] which results in decreased expression of CLLU1 mRNA (PMID 35301059)
- [Cadmium Chloride results in increased abundance of Cadmium] which results in increased expression of CLNS1A mRNA (PMID 35301059)
- [Cadmium Chloride results in increased abundance of Cadmium] which results in decreased expression of CLUL1 mRNA (PMID 35301059)
- [Cadmium Chloride results in increased abundance of Cadmium] which results in increased expression of CMC4 mRNA (PMID 35301059)
- [Cadmium Chloride results in increased abundance of Cadmium] which results in decreased expression of CMIP mRNA (PMID 35301059)
- [Cadmium Chloride results in increased abundance of Cadmium] which results in increased expression of CMTM4 mRNA (PMID 35301059)
- [Cadmium Chloride results in increased abundance of Cadmium] which results in increased expression of CMTM6 mRNA (PMID 35301059)
- [Cadmium Chloride results in increased abundance of Cadmium] which results in increased expression of CNIH3 mRNA (PMID 31738976)
- [Cadmium Chloride results in increased abundance of Cadmium] which results in decreased expression of CNN1 mRNA (PMID 35301059)
- 2-bromopalmitate inhibits the reaction [[Cadmium Chloride results in increased abundance of Cadmium] which results in increased palmitoylation of CNN3 protein] (PMID 38195004)
- [Cadmium Chloride results in increased abundance of Cadmium] which results in increased palmitoylation of CNN3 protein (PMID 38195004)
- [Cadmium Chloride results in increased abundance of Cadmium] which results in decreased expression of CNOT4 mRNA (PMID 35301059)
- [Cadmium Chloride results in increased abundance of Cadmium] which results in increased expression of CNOT6L mRNA (PMID 35301059)
- 2-bromopalmitate inhibits the reaction [[Cadmium Chloride results in increased abundance of Cadmium] which results in increased palmitoylation of CNST protein] (PMID 38195004)
- [Cadmium Chloride results in increased abundance of Cadmium] which results in increased palmitoylation of CNST protein (PMID 38195004)
- 2,6-Dichloroindophenol inhibits the reaction [Cadmium Chloride inhibits the reaction [CNTF results in increased phosphorylation of STAT1 protein]] (PMID 19635391)
- 2,6-Dichloroindophenol inhibits the reaction [Cadmium Chloride inhibits the reaction [CNTF results in increased phosphorylation of STAT3 protein]] (PMID 19635391)
- Acetylcysteine inhibits the reaction [Cadmium Chloride results in decreased expression of CNTF protein] (PMID 26138014)
- Cadmium Chloride inhibits the reaction [CNTF protein affects the localization of STAT3 protein] (PMID 16843830)
- Cadmium Chloride inhibits the reaction [CNTF protein results in increased phosphorylation of MAPK1 protein] (PMID 16843830)
- Cadmium Chloride inhibits the reaction [CNTF protein results in increased phosphorylation of MAPK3 protein] (PMID 16843830)
- Cadmium Chloride inhibits the reaction [CNTF protein results in increased phosphorylation of STAT1 protein] (PMID 16843830)
- Cadmium Chloride inhibits the reaction [CNTF protein results in increased phosphorylation of STAT3 protein] (PMID 16843830)
- Cadmium Chloride inhibits the reaction [CNTF results in increased phosphorylation of STAT1 protein] (PMID 19635391)
- Cadmium Chloride inhibits the reaction [CNTF results in increased phosphorylation of STAT3 protein] (PMID 19635391)
- Thioctic Acid inhibits the reaction [Cadmium Chloride inhibits the reaction [CNTF results in increased phosphorylation of STAT1 protein]] (PMID 19635391)
- Thioctic Acid inhibits the reaction [Cadmium Chloride inhibits the reaction [CNTF results in increased phosphorylation of STAT3 protein]] (PMID 19635391)
- Thioctic Acid inhibits the reaction [Cadmium Chloride results in decreased activity of CNTF protein] (PMID 19635391)
- [Cadmium Chloride results in increased abundance of Cadmium] which results in decreased expression of CNTFR mRNA (PMID 35301059)
- [Cadmium Chloride results in increased abundance of Cadmium] which results in increased expression of CNTRL mRNA (PMID 35301059)
- [Cadmium Chloride results in increased abundance of Cadmium] which results in increased expression of CNTROB mRNA (PMID 35301059)
- [Cadmium Chloride results in increased abundance of Cadmium] which results in increased expression of COA3 mRNA (PMID 35301059)
- [Cadmium Chloride results in increased abundance of Cadmium] which results in decreased expression of COBLL1 mRNA (PMID 35301059)
- [Cadmium Chloride results in increased abundance of Cadmium] which results in increased expression of COG2 mRNA (PMID 35301059)
- [Cadmium Chloride results in increased abundance of Cadmium] which results in increased expression of COG4 mRNA (PMID 35301059)
- 2-bromopalmitate inhibits the reaction [[Cadmium Chloride results in increased abundance of Cadmium] which results in increased palmitoylation of COL12A1 protein] (PMID 38195004)
- [Cadmium Chloride results in increased abundance of Cadmium] which results in increased palmitoylation of COL12A1 protein (PMID 38195004)
- [Cadmium Chloride results in increased abundance of Cadmium] which results in increased expression of COL14A1 mRNA (PMID 31738976)
- 2-bromopalmitate inhibits the reaction [[Cadmium Chloride results in increased abundance of Cadmium] which results in increased expression of COL1A1 mRNA] (PMID 38195004)
- [Cadmium Chloride results in increased abundance of Cadmium] which results in increased expression of COL1A1 mRNA (PMID 38195004)
- [Cadmium Chloride results in increased abundance of Cadmium] which results in decreased expression of COL1A2 mRNA (PMID 29741670)
- [Cadmium Chloride results in increased abundance of Cadmium] which results in increased expression of COL21A1 mRNA (PMID 35301059)
- [Cadmium Chloride results in increased abundance of Cadmium] which results in increased expression of COL23A1 mRNA (PMID 31738976)
- [Cadmium Chloride results in increased abundance of Cadmium] which results in decreased expression of COL4A1 mRNA (PMID 29741670)
- [Cadmium Chloride results in increased abundance of Cadmium] which results in increased expression of COL4A1 mRNA (PMID 35301059)
- [Cadmium Chloride results in increased abundance of Cadmium] which results in decreased expression of COL4A2 mRNA (PMID 29741670)
- [Cadmium Chloride results in increased abundance of Cadmium] which results in increased expression of COL4A2 mRNA (PMID 35301059)
- [Cadmium Chloride results in increased abundance of Cadmium] which results in decreased expression of COL5A1 mRNA (PMID 29741670)
- [Cadmium Chloride results in increased abundance of Cadmium] which results in increased expression of COL5A2 mRNA (PMID 35301059)
- [Cadmium Chloride results in increased abundance of Cadmium] which results in decreased expression of COL6A1 mRNA (PMID 29741670)
- [Cadmium Chloride results in increased abundance of Cadmium] which results in decreased expression of COL6A2 mRNA (PMID 29741670)
- [sodium arsenite co-treated with Cadmium Chloride co-treated with chromic oxide co-treated with chromous chloride co-treated with lead acetate] results in increased expression of COL6A2 mRNA (PMID 12634122)
- [Cadmium Chloride results in increased abundance of Cadmium] which results in decreased expression of COL6A3 mRNA (PMID 29741670)
- [Cadmium Chloride results in increased abundance of Cadmium] which results in increased expression of COL6A3 mRNA (PMID 35301059)
- [Cadmium Chloride results in increased abundance of Cadmium] which results in increased expression of COMMD1 mRNA (PMID 35301059)
- [Cadmium Chloride results in increased abundance of Cadmium] which results in increased expression of COMMD3-BMI1 mRNA (PMID 35301059)
- Cadmium Chloride results in increased expression of and results in increased methylation of COMMD5 mRNA (PMID 33830842)
- [Cadmium Chloride results in increased abundance of Cadmium] which results in increased expression of COP1 mRNA (PMID 35301059)
- [Cadmium Chloride results in increased abundance of Cadmium] which results in increased expression of COPB1 protein (PMID 33040242)
- 2-bromopalmitate inhibits the reaction [[Cadmium Chloride results in increased abundance of Cadmium] which results in increased palmitoylation of COPS3 protein] (PMID 38195004)
- [Cadmium Chloride results in increased abundance of Cadmium] which results in decreased expression of COPS3 mRNA (PMID 35301059)
- [Cadmium Chloride results in increased abundance of Cadmium] which results in increased palmitoylation of COPS3 protein (PMID 38195004)
- [Cadmium Chloride results in increased abundance of Cadmium] which results in increased expression of COPS6 mRNA (PMID 35301059)
- Acetylcysteine promotes the reaction [[Cadmium Chloride results in increased abundance of Cadmium] which results in decreased expression of COQ10B protein] (PMID 35413622)
- [Cadmium Chloride results in increased abundance of Cadmium] which results in decreased expression of COQ10B protein (PMID 35413622)
- myxothiazol promotes the reaction [[Cadmium Chloride results in increased abundance of Cadmium] which results in decreased expression of COQ10B protein] (PMID 35413622)
- [Cadmium Chloride results in increased abundance of Cadmium] which results in increased expression of COQ3 mRNA (PMID 35301059)
- [Cadmium Chloride results in increased abundance of Cadmium] which results in decreased expression of CORO1A protein (PMID 33040242)
- [Cadmium Chloride results in increased abundance of Cadmium] which results in increased expression of COTL1 protein (PMID 33040242)
- [Cadmium Chloride results in increased abundance of Cadmium] which results in increased expression of COX2 mRNA (PMID 29741670, 35413622)
- [Cadmium Chloride results in increased abundance of Cadmium] which results in increased expression of COX3 mRNA (PMID 35413622)
- [Cadmium Chloride results in increased abundance of Cadmium] which results in decreased expression of COX4 protein (PMID 32142837, 34481905)
